Pathway figure: Synthesis of 12-aminododecenoic acid by coupling transaminase to oxylipin pathway enzymes
Paper: Synthesis of 12-aminododecenoic acid by coupling transaminase to oxylipin pathway enzymes. Anna Coenen, et al. Appl Microbiol Biotechnol. 2023;107(7-8):2209-2221. PMC10033567, F1

Caption: Reaction scheme showing the transformation of linoleic acid with oxylipin pathway enzymes lipoxygenase and hydroperoxide lyase coupled to ω-transaminase. For the synthesis of hexylamine and 12-amino-9(Z)-dodecenoic acid. Dotted lines indicate the coupled photometrical enzyme assay with lactate dehydrogenase and NADH. Abbreviations are lipoxygenase (LOX), hydroperoxide lyase (HPL), ω-transaminase. (ω-TA), lactate dehydrogenase (LDH), and 13S-hydroperoxy-9(Z),11(E)-octadecadienoic acid (13S-HPODE)
